EC 1.14.13.50: pentachlorophenol monooxygenase (BRENDA) (part 1 of 2)
Synonyms: dechlorinase, pentachlorophenol, oxygenase, pentachlorophenol 4-mono-, PCB hydroxylase, PCP hydroxylase, PCP-4-monooxygenase, PCP-monooxygenase, PCP4MO, PcpB, PcpD, pentachlorophenol 4-mono-oxygenase, pentachlorophenol 4-monooxygenase, pentachlorophenol dechlorinase, pentachlorophenol dehalogenase, pentachlorophenol hydroxylase, pentachlorophenol monooxygenase, pentachlorophenol-4-monooxygenase, tetrachlorobenzoquinone reductase
KEGG pathways: Chlorocyclohexane and chlorobenzene degradation; Microbial metabolism in diverse environments
MetaCyc pathways: pentachlorophenol degradation

Protein:
- Pseudomonas fluorescens, Sphingobium chlorophenolicum, Bacillus tropicus, Bacillus tropicus AOA-CPS1 [Shah 2003, Hlouchova 2012, Aregbesola 2022, Aregbesola 2021]
- i.e. Mycobacterium chlorophenolicus, gene pcpB; Mycolicibacterium chlorophenolicum [Crawford 2006]
- i.e. PCP 103; Pseudomonas sp., Pseudomonas sp. IST 103 [Thakur 2002]
- i.e. Pseudomonas sp. RA2 and Pseudomonas sp. SR3, and Arthrobacter sp. strain ATCC 33790, gene pcpB; strain ATCC 39723, formerly Flavobacterium and Sphingomonas, gene pcpB; Sphingobium chlorophenolicum [Crawford 2006]
- identical with Sphingomonas chlorophenolica strain ATCC 39723; Flavobacterium sp. [Leung 1999, Wang 2001, Wang 2002]
- ssp. UG25 and UG30, gene pcpB; Sphingomonas sp. [Crawford 2006]
- strain ATCC 33790; Arthrobacter sp. [Schenk 1989, Schenk 1990]
- strain ATCC 39723; Flavobacterium sp., Sphingobium chlorophenolicum [Xun 1991, Xun 1992, Topp 1992, Lange 1996, Nakamura 2004, Nakamura 2003]
- strain RA-2, strain ATCC 39723, gene pcpB; strain RA-2, strain ATCC 39723, gene pcpD immediately downstream of gene pcpB; Sphingobium chlorophenolicum [Dai 2003]
- pcpB (O68977) (UG30); Sphingomonas sp., Sphingomonas sp. UG30 [Leung 1999]
- pcpB (P42535); Sphingobium chlorophenolicum, Sphingobium chlorophenolicum L-1 [Rudolph 2014, Joshi 2015]
- pcpB (P42535) (ATCC 39723); Sphingobium chlorophenolicum [Su 2008]
- pcpB (P42535) (pcpB (P42535): strain ATCC 39723; pcpB (P42535): inducible by PCP on DNA level); Flavobacterium sp. [Orser 1993]

Reaction and mechanism:
- pentachlorophenol + NADPH + H+ + O2 = 2,3,5,6-tetrachloro-1,4-benzoquinone + NADP+ + chloride + H2O (benzene rings of Phe85, Phe87, Tyr397, as well as Tyr216 and the positive charge of Arg235 are important for activity and stabilization of the active site, reaction mechanism); Sphingobium chlorophenolicum [Nakamura 2003]
- pentachlorophenol + NADPH + H+ + O2 = 2,3,5,6-tetrachloro-1,4-benzoquinone + NADP+ + chloride + H2O (direct reduction by NADPH of the flavin at the active site without requirement of intermediate formation); Sphingobium chlorophenolicum [Dai 2003]
- pentachlorophenol + NADPH + H+ + O2 = 2,3,5,6-tetrachloro-1,4-benzoquinone + NADP+ + chloride + H2O (mechanism); Arthrobacter sp. [Schenk 1990]
- pentachlorophenol + NADPH + H+ + O2 = 2,3,5,6-tetrachloro-1,4-benzoquinone + NADP+ + chloride + H2O (tetrachlorobenzoquinone reductase PcpD reaction mechanism); Sphingobium chlorophenolicum [Dai 2003]

Natural substrates and products:
- biodegradation of the herbicide bromoxynil, i.e. 3,5-dibromo-4-hydroxybenzonitrile; Flavobacterium sp. [Topp 1992]
- enzyme expression in response to pentachlorophenol hydroxylase PcpB; Sphingobium chlorophenolicum [Dai 2003]
- lateral gene transfer and the origin of the pentachlorophenol pathway, overview; Sphingomonas sp., Sphingobium chlorophenolicum, Mycolicibacterium chlorophenolicum [Crawford 2006]
- pentachlorophenol + 2 NADPH + H+ + O2 -> tetrachlorohydroquinone + 2 NADP+ + chloride + H2O (product: product is not tetrachlorobenzoquinone as previously thought, ethyl acetate and glutathione can shift the redox-equilibrium in favor of tetrachlorobenzoquinone, room temperature (23-25°C), 50 mM phosphate buffer, pH 7.0, while with NADPH tetrachlorobenzoquinone is reduced to tetrachlorohydroquinone (with 0.5-1 mol NADPH/mol tetrachlorobenzoquinone 50-65% are reduced, with 2.5 mol or more almost complete reduction occurs), deionized distilled water, pH 6.8 (due to interference of phosphate or Tris-HCl buffer with the detection of tetrachlorohydroquinone)); Sphingobium chlorophenolicum [Su 2008]
- pentachlorophenol + 2 NADPH + H+ + O2 -> tetrachlorohydroquinone + 2 NADP+ + Cl- + H2O; Arthrobacter sp. [Schenk 1990]
- pentachlorophenol + 2 NADPH + H+ + O2 -> tetrachlorohydroquinone + 2 NADP+ + Cl- + H2O (solitary oxygenolytic pathway for removal of the primary chlorine during PCP degradation, not a hydrolytic one); Flavobacterium sp. [Lange 1996]
- pentachlorophenol + 2 NADPH + H+ + O2 -> tetrachlorohydroquinone + 2 NADP+ + Cl- + H2O (wild-type and mutant strains); Flavobacterium sp. [Lange 1996]
- pentachlorophenol + 2 NADPH + H+ + O2 -> tetrachlorohydroquinone + 2 NADP+ + Cl- + H2O (wild-type and transformed E. coli cells); Flavobacterium sp. [Orser 1993]
- pentachlorophenol + NADH + H+ + O2 -> 2,3,5,6-tetrachloro-1,4-benzoquinone + NADP+ + chloride + H2O; Bacillus tropicus, Bacillus tropicus AOA-CPS1 [Aregbesola 2022, Aregbesola 2021]
- pentachlorophenol + NADPH + H+ + O2 -> 2,3,5,6-tetrachloro-1,4-benzoquinone + NADP+ + chloride + H2O (degradation of pentachlorophenol); Sphingobium chlorophenolicum [Rudolph 2014]
- pentachlorophenol + NADPH + H+ + O2 -> 2,3,5,6-tetrachlorohydroquinone + NADP+ + chloride + H2O (initial enzyme in the PCP catabolic pathway of numerous sphingomonads, PCP-4-monooxygenase (PcpB), catalyzes the parahydroxylation of PCP to tetrachlorohydroquinone, pentachlorophenol degradation pathway, overview); Sphingomonas sp., Sphingobium chlorophenolicum, Mycolicibacterium chlorophenolicum [Crawford 2006]
- pentachlorophenol + NADPH + H+ + O2 -> tetrachlorohydroquinone + NADP+ + chloride + H2O (pentachlorophenol degradation); Sphingobium chlorophenolicum, Pseudomonas fluorescens [Nakamura 2003, Shah 2003]
- pentachlorophenol + NADPH + H+ + O2 => tetrachlorobenzoquinone + NADP+ + chloride + H2O; Sphingobium chlorophenolicum [Nakamura 2004]
- pentachlorophenol + NADPH + H+ + O2 => tetrachlorobenzoquinone + NADP+ + chloride + H2O (first step of pentachlorophenol degradation pathway); Sphingobium chlorophenolicum [Dai 2003]
- tetrachlorobenzoquinone + NADPH -> tetrachlorohydroquinone + NADP+ (second step in pentachlorophenol degradation, physiological role in association with pentachloro monooxygenase, overview); Sphingobium chlorophenolicum [Dai 2003]

Substrates and products:
- broad substrate and catalytic reaction range; Flavobacterium sp. [Lange 1996]
- broad substrate specificity, hydroxylation in para-position; Flavobacterium sp., Sphingomonas sp., Sphingomonas sp. UG30 [Leung 1999]
- enzyme CpsB from Bacillus tropicus reacts with PCP to trap 1,4-tetrachlorobenzoquinone (Tet-CBQ) formed as 2,3,5,6-tetrakis[(2-hydroxyethyl)thio]-1,4-hydroquinone (THTH); Bacillus tropicus, Bacillus tropicus AOA-CPS1 [Aregbesola 2022]
- enzyme also removes amino, cyano and nitro groups from the para-position to the hydroxyl group of the phenol; Flavobacterium sp. [Orser 1993]
- enzyme exhibits substantial uncoupling. The C4a-hydroxyflavin intermediate, instead of hydroxylating the substrate, can decompose to produce H2O2 in a futile cycle that consumes NADPH. The extent of uncoupling varies from 0 to 100% with different substrates. The extent of uncoupling is increased by the presence of bulky substituents at position 3, 4, or 5 and decreased by the presence of a chlorine in the ortho position. The effectiveness of pentachlorophenol hydroxylase is additionally hindered by its promiscuous activity with tetrachlorohydroquinone, a downstream metabolite in the degradation pathway. The conversion of tetrachlorohydroquinone to tetrachlorobenzoquinone reverses flux through the pathway. Substantial uncoupling also occurs during the reaction with tetrachlorohydroquinone; Sphingobium chlorophenolicum [Hlouchova 2012]
- no activity with 3,4,5-trichlorophenol, 2,4-dichlorophenol, 3,4-dichlorophenol, 4-chlorophenol; Arthrobacter sp. [Schenk 1989]
- no activity with 3,4,5-trichlorophenol, 3,5-dichlorophenol; Flavobacterium sp. [Xun 1992]
- overview: enzyme catalyzes a primary attack on a broad range of substituted phenols, hydroxylating the para position and removing halogen, nitro, amino and cyano groups to produce halide, nitrite, hydroxylamine and cyanide respectively; Flavobacterium sp. [Xun 1992]
- 2,3,4,5-tetrachlorophenol + NADPH + O2 -> 2,3,5-trichlorohydroquinone + Cl- + NADP+ + H2O; Arthrobacter sp. [Schenk 1989]
- 2,3,4,6-tetrachlorophenol + NADPH + O2 -> ?; Mycolicibacterium chlorophenolicum [Crawford 2006]
- 2,3,4-trichlorophenol + NADPH + O2 -> ?; Arthrobacter sp. [Schenk 1989]
- 2,3,4-trichlorophenol + NADPH + O2 -> ? (low activity); Flavobacterium sp. [Xun 1992]
- 2,3,5,6-tetrachlorophenol + 2 NADPH + H+ + O2 -> 2,3,5,6-tetrachloro-p-hydroquinone + 2 NADP+ + chloride + H2O; Sphingobium chlorophenolicum [Hlouchova 2012]
- 2,3,5,6-tetrachlorophenol + NADPH + O2 -> 2,3,5,6-tetrachloro-p-hydroquinone + NADP+; Flavobacterium sp. [Xun 1992]
- 2,3,5,6-tetrachlorophenol + NADPH + O2 -> ?; Sphingobium chlorophenolicum, Mycolicibacterium chlorophenolicum [Crawford 2006]
- 2,3,5-trichlorophenol + NADPH + O2 -> ?; Mycolicibacterium chlorophenolicum [Crawford 2006]
- 2,3,6-trichlorophenol + NADPH + O2 -> 2,3,6-trichloro-p-hydroquinone + NADP+ + H2O; Flavobacterium sp. [Xun 1992]
- 2,3,6-trichlorophenol + NADPH + O2 -> ?; Sphingobium chlorophenolicum, Mycolicibacterium chlorophenolicum [Crawford 2006]
- 2,3-dichlorophenol + NADPH + O2 -> ? (low activity); Flavobacterium sp. [Xun 1992]
- 2,4,5-trichlorophenol + NADPH + O2 -> ?; Arthrobacter sp. [Schenk 1989]
- 2,4,6-tribromophenol + NADPH + O2 -> 2,6-dibromo-p-hydroquinone + Br- + NADP+ + H2O (low activity); Flavobacterium sp. [Xun 1992]
- 2,4,6-trichlorophenol + NADPH + O2 -> 2,6-dichloro-p-hydroquinone + Cl- + NADP+ + H2O; Arthrobacter sp. [Schenk 1989]
- 2,4,6-trichlorophenol + NADPH + O2 -> 2,6-dichloro-p-hydroquinone + Cl- + NADP+ + H2O (low activity); Flavobacterium sp. [Xun 1992]
- 2,4,6-trichlorophenol + NADPH + O2 -> ?; Sphingobium chlorophenolicum [Crawford 2006]
- 2,4-dichlorophenol + NADPH + O2 -> ?; Sphingobium chlorophenolicum [Crawford 2006]
- 2,4-dinitrophenol + NADPH + O2 -> ?; Sphingomonas sp. [Crawford 2006]
- 2,6-dibromo-4-nitrophenol + NADPH + O2 -> 2,6-dibromo-p-hydroquinone + NO2- + NADP+ + H2O (low activity); Flavobacterium sp. [Xun 1992]
- 2,6-dibromophenol + NADPH + O2 -> 2,6-dibromo-p-hydroquinone + NADP+ + H2O; Flavobacterium sp. [Xun 1992]
- 2,6-dichlorophenol + NADPH + H+ + O2 -> 2,6-dichloro-p-hydroquinone + NADP+ + H2O; Sphingobium chlorophenolicum [Hlouchova 2012]
- 2,6-dichlorophenol + NADPH + O2 -> 2,6-dichloro-p-hydroquinone + NADP+ + H2O; Flavobacterium sp. [Xun 1992]
- 2,6-dichlorophenol + NADPH + O2 -> ?; Sphingobium chlorophenolicum [Crawford 2006]
- 3,4,5,6-tetrachlorophenol + NADPH + O2 -> ?; Mycolicibacterium chlorophenolicum [Crawford 2006]
- 3,4,5-trichlorophenol + 2 NADPH + H+ + O2 -> 3,5-dichloro-p-hydroquinone + 2 NADP+ + chloride + H2O; Sphingobium chlorophenolicum [Hlouchova 2012]
- 3,4,5-trichlorophenol + NADPH + O2 -> ?; Mycolicibacterium chlorophenolicum [Crawford 2006]
- 3,5-dibromo-4-hydroxybenzonitrile + 2 NADPH + 2 H+ + O2 -> 2,6-dibromo-p-hydroquinone + CN- + 2 NADP+ + H2O; Flavobacterium sp. [Xun 1992]
- 3,5-dibromo-4-hydroxybenzonitrile + NADPH + O2 -> ?; Sphingobium chlorophenolicum [Crawford 2006]
- 3,5-dichlorophenol + NADPH + H+ + O2 -> 3,5-dichloro-p-hydroquinone + NADP+ + H2O; Sphingobium chlorophenolicum [Hlouchova 2012]
- 3,5-diiodo-4-hydroxybenzonitrile + NADPH + O2 -> ?; Flavobacterium sp. [Xun 1992]
- 4,6-dinitro-o-cresol + NADPH + O2 -> ?; Sphingomonas sp. [Crawford 2006]
- 4-amino-2,6-dichlorophenol + NADPH + O2 -> 2,6-dichloro-p-hydroquinone + NADP+ + NH2OH (low activity); Flavobacterium sp. [Xun 1992]
- 4-nitrocatechol + NADPH + O2 -> ?; Sphingomonas sp., Sphingomonas sp. UG30 [Leung 1999, Crawford 2006]
- 4-nitrophenol + NADPH + O2 -> ?; Sphingomonas sp. [Crawford 2006]
- chloroguaiacol + NADPH + O2 -> ?; Mycolicibacterium chlorophenolicum [Crawford 2006]
- p-nitrophenol + NADPH + O2 -> ? (low activity); Sphingomonas sp., Sphingomonas sp. UG30 [Leung 1999]
- pentachlorophenol + 2 NADPH + H+ + O2 -> tetrachlorobenzoquinone + 2 NADP+ + chloride + H2O; Sphingobium chlorophenolicum [Hlouchova 2012]
- pentachlorophenol + NADH + H+ + O2 <=> 2,3,5,6-tetrachloro-1,4-benzoquinone + NAD+ + chloride + H2O; Flavobacterium sp. [Xun 1991]
- pentachlorophenol + NADPH + H+ + O2 -> 2,3,5,6-tetrachloro-1,4-benzoquinone + NADP+ + chloride + H2O (the enzyme is an unusually slow flavin-dependent monooxygenase (kcat = 0.02/s) that converts pentachlorophenol to a highly reactive product, tetrachlorobenzoquinone. By stopped-flow spectroscopy, it is shown that the steps up to and including formation of tetrachlorobenzoquinone are rapid (5-30/s). Before products can be released from the active site, the strongly oxidizing tetrachlorobenzoquinone abstracts an electron from a donor at the active site, possibly a cysteine residue, resulting in an off-pathway diradical state that only slowly reverts to an intermediate capable of completing the catalytic cycle); Sphingobium chlorophenolicum [Rudolph 2014]
- pentachlorophenol + NADPH + H+ + O2 -> 2,3,5,6-tetrachlorohydroquinone + NADP+ + chloride + H2O; Arthrobacter sp., Flavobacterium sp., Sphingomonas sp., Sphingomonas sp. UG30, Pseudomonas sp., Pseudomonas sp. IST 103, Sphingobium chlorophenolicum, Mycolicibacterium chlorophenolicum [Schenk 1990, Xun 1991, Xun 1992, Topp 1992, Leung 1999, Orser 1993, Lange 1996, Wang 2001, Thakur 2002, Crawford 2006]
- pentachlorophenol + NADPH + H+ + O2 -> 2,3,5,6-tetrachlorohydroquinone + NADP+ + chloride + H2O (oxygen and NADPH are essential); Arthrobacter sp. [Schenk 1989]
- pentachlorophenol + NADPH + H+ + O2 -> tetrachlorohydroquinone + NADP+ + chloride + H2O; Sphingobium chlorophenolicum, Pseudomonas fluorescens [Nakamura 2003, Shah 2003]
- pentachlorophenol + NADPH + H+ + O2 => tetrachlorobenzoquinone + NADP+ + chloride + H2O; Sphingobium chlorophenolicum [Dai 2003]
- pentafluorophenol + NADPH + O2 -> ? (low activity); Flavobacterium sp. [Xun 1992]
- tetrachlorobenzoquinone + NADPH -> tetrachlorohydroquinone + NADP+; Sphingobium chlorophenolicum [Dai 2003]
- tribromophenol + NADPH + O2 -> ?; Sphingobium chlorophenolicum [Crawford 2006]
- triiodophenol + NADPH + O2 -> ?; Sphingobium chlorophenolicum [Crawford 2006]
- triiodophenol + NADPH + O2 -> diiodohydroquinone + iodide + NADP+ + H2O; Flavobacterium sp. [Xun 1991, Xun 1992]
- Tween 20 + NADPH + O2 -> ?; Sphingobium chlorophenolicum [Crawford 2006]

Cofactors:
- dithiothreitol can not be used as electron donor; Flavobacterium sp. [Xun 1991]
- FAD; Flavobacterium sp., Sphingobium chlorophenolicum [Leung 1999, Lange 1996, Nakamura 2003]
- FAD (1 FAD per enzyme molecule); Flavobacterium sp. [Xun 1991]
- FAD (flavin monooxygenase); Sphingobium chlorophenolicum [Dai 2003]
- FAD (flavoenzyme, O2 binds to FAD and reduces it); Sphingobium chlorophenolicum [Nakamura 2004]
- FAD (flavoprotein); Sphingobium chlorophenolicum [Rudolph 2014]
- FAD (highly conserved FAD-binding site at the N-terminus); Sphingomonas sp. [Leung 1999]
- FAD (recombinant enzyme has no FAD, activity only in presence of added FAD); Flavobacterium sp. [Wang 2001]
- NADH; Bacillus tropicus [Aregbesola 2022, Aregbesola 2021]
- NADH (can replace NADPH, less effective); Flavobacterium sp. [Xun 1991]
- NADPH; Arthrobacter sp., Flavobacterium sp., Sphingomonas sp., Sphingobium chlorophenolicum, Pseudomonas fluorescens, Mycolicibacterium chlorophenolicum [Schenk 1990, Topp 1992, Leung 1999, Orser 1993, Nakamura 2004, Nakamura 2003, Shah 2003, Dai 2003, Crawford 2006]
- NADPH (2 mol of NADPH per mol of halogenated substrate, preferred electron donor); Flavobacterium sp. [Xun 1991]
- NADPH (dependent on); Sphingobium chlorophenolicum [Dai 2003]
- NADPH (elimination of 1 mol of a halogen, nitro, or cyano group requires 2 mol of NADPH, 1 mol of NADPH is required to remove 1 mol of an amino group or hydrogen); Flavobacterium sp. [Xun 1992]
- NADPH (essential); Arthrobacter sp. [Schenk 1989]
- NADPH (requirement); Flavobacterium sp. [Lange 1996]

Metals and ions:
- no requirement for divalent cations; Flavobacterium sp. [Xun 1991]
- Ca2+ (activates); Bacillus tropicus [Aregbesola 2022]
- Fe2+ (activates by 63.3%); Bacillus tropicus [Aregbesola 2022]
- Fe2+ (stimulates); Arthrobacter sp. [Schenk 1989]
- Fe3+ (the catalytic active site of the enzyme has a Fe metal ion-binding centre in contact with residues His124, Glu125, His129 and Glu214. Fe3+ does not activate the enzyme activity); Bacillus tropicus [Aregbesola 2022]

Activators (+):
- pentachlorphenol induces enzyme expression; Sphingobium chlorophenolicum [Dai 2003]
- EDTA (0.01 mM, stimulates by 67%); Arthrobacter sp. [Schenk 1989]

Inhibitors (-):
- tetrachlorobenzoquinone (inactivates the enzyme, feedback control); Sphingobium chlorophenolicum [Dai 2003]

KM:
- the enzyme-substrate reaction kinetic studies show the allosteric nature of the enzyme and follow pre-steady state using NADH as a co-substrate. Steady-state kinetics; Bacillus tropicus [Aregbesola 2022]
- 0.0005 mM for Pentachlorophenol (pH 7.0, 25°C, recombinant wild-type enzyme); Sphingobium chlorophenolicum [Nakamura 2004]
- 0.0008 mM for Pentachlorophenol (pH 7.0, 25°C, recombinant mutant R235K); Sphingobium chlorophenolicum [Nakamura 2004]
- 0.001 mM for Pentachlorophenol (below 0.001, pH 7.0, 22°C); Sphingobium chlorophenolicum [Hlouchova 2012]
- 0.0029 mM for Pentachlorophenol (pH 7.0, 25°C, recombinant mutant Y39F); Sphingobium chlorophenolicum [Nakamura 2004]
- 0.0045 mM for Pentachlorophenol (pH 7.0, 25°C, recombinant mutant Y216F); Sphingobium chlorophenolicum [Nakamura 2004]
- 0.0056 mM for 2,3,5,6-Tetrachlorophenol (pH 7.0, 22°C); Sphingobium chlorophenolicum [Hlouchova 2012]
- 0.0126 mM for 2,6-dichlorophenol (pH 7.0, 22°C); Sphingobium chlorophenolicum [Hlouchova 2012]
- 0.03 mM for Pentachlorophenol; Flavobacterium sp. [Xun 1991]
- 0.05 mM for Pentachlorophenol (recombinant enzyme); Flavobacterium sp. [Wang 2001]
- 0.059 mM for 3,4,5-trichlorophenol (pH 7.0, 22°C); Sphingobium chlorophenolicum [Hlouchova 2012]
- 0.082 mM for NADPH; Flavobacterium sp. [Xun 1991]
- 0.098 mM for 3,5-dichlorophenol (pH 7.0, 22°C); Sphingobium chlorophenolicum [Hlouchova 2012]
- 0.17 mM for Pentachlorophenol (recombinant CpsB, pH 7.0, 30°C); Bacillus tropicus [Aregbesola 2021]
- 0.214 mM for NADH; Flavobacterium sp. [Xun 1991]

kcat:
- 0.01 s-1 for 3,4,5-trichlorophenol (pH 7.0, 22°C); Sphingobium chlorophenolicum [Hlouchova 2012]
- 0.01 s-1 for 3,5-dichlorophenol (pH 7.0, 22°C); Sphingobium chlorophenolicum [Hlouchova 2012]
- 0.02 s-1 for Pentachlorophenol (pH 7.0, 22°C); Sphingobium chlorophenolicum [Rudolph 2014]
- 0.024 s-1 for Pentachlorophenol (pH 7.0, 22°C); Sphingobium chlorophenolicum [Hlouchova 2012]
- 0.046 s-1 for 2,6-dichlorophenol (pH 7.0, 22°C); Sphingobium chlorophenolicum [Hlouchova 2012]
- 0.32 s-1 for 2,3,5,6-Tetrachlorophenol (pH 7.0, 22°C); Sphingobium chlorophenolicum [Hlouchova 2012]
- 15200 s-1 for Pentachlorophenol (pH 7.0, 25°C, recombinant mutant R235K); Sphingobium chlorophenolicum [Nakamura 2004]
- 16000 s-1 for Pentachlorophenol (pH 7.0, 25°C, recombinant mutant Y39F); Sphingobium chlorophenolicum [Nakamura 2004]
- 4.58 s-1 for Pentachlorophenol (recombinant CpsB, pH 7.0, 30°C); Bacillus tropicus [Aregbesola 2021]
- 4100 s-1 for Pentachlorophenol (pH 7.0, 25°C, recombinant mutant Y216F); Sphingobium chlorophenolicum [Nakamura 2004]
- 9300 s-1 for Pentachlorophenol (pH 7.0, 25°C, recombinant wild-type enzyme); Sphingobium chlorophenolicum [Nakamura 2004]

kcat/KM:
- 0.102 mM-1 s-1 for 3,5-dichlorophenol (pH 7.0, 22°C); Sphingobium chlorophenolicum [Hlouchova 2012]
- 0.169 mM-1 s-1 for 3,4,5-trichlorophenol (pH 7.0, 22°C); Sphingobium chlorophenolicum [Hlouchova 2012]
- 24 mM-1 s-1 for Pentachlorophenol (pH 7.0, 22°C); Sphingobium chlorophenolicum [Hlouchova 2012]
- 26.94 mM-1 s-1 for Pentachlorophenol (recombinant CpsB, pH 7.0, 30°C); Bacillus tropicus [Aregbesola 2021]
- 3.81 mM-1 s-1 for 2,6-dichlorophenol (pH 7.0, 22°C); Sphingobium chlorophenolicum [Hlouchova 2012]
- 57 mM-1 s-1 for 2,3,5,6-Tetrachlorophenol (pH 7.0, 22°C); Sphingobium chlorophenolicum [Hlouchova 2012]

Specific activity:
- activity in crude extracts is undetectable or below the detection limit of 0.1 nU per mg with a chloride sensor; Arthrobacter sp. [Schenk 1989]
- 3.7 µmol/min/mg (purified enzyme); Pseudomonas fluorescens [Shah 2003]

Function:
- enzyme homology structure modeling using PDB IDs 4Q3W and 4JPY individually as templates, overview. The catalytic active site of the enzyme has a Fe3+ metal ion-binding centre in contact with residues His124, Glu125, His129 and Glu214; Bacillus tropicus [Aregbesola 2022]
- evolution (evolution of PCP catabolic genes in BtAOA, overview); Bacillus tropicus [Aregbesola 2021]
- evolution (the enzyme belongs to the Bacillus cereus group in the Phe4MO superfamily, sequence comparisons and phylogenetic analysis); Bacillus tropicus [Aregbesola 2022]
- metabolism (degradation of pentachlorophenol); Sphingobium chlorophenolicum [Rudolph 2014]
- metabolism (hydroxylation of pentachlorophenol in the pentachlorophenol biodegradation pathway); Sphingobium chlorophenolicum [Su 2008]
- metabolism (the first step in the PCP degradation pathway is the rate-limiting step involving the hydroxylation of PCP to 1,4-tetrachlorobenzoquinone (Tet-CBQ). The reaction is catalysed by the enzyme PCP 4-monooxygenase (PcpB) in bacteria and cytochrome p450 monooxygenase in fungus. Phe4MO also plays a critical role in xenobiotic compound degradation and lipid metabolism); Bacillus tropicus [Aregbesola 2022]
- metabolism (two pathways are proposed for pentachlorophenol (PCP) transformation in BtAOA. In the first pathway, 2,6-bis(1,1-dimethylethyl)phenol, 1-methoxy-5-trimetylsilyoxyhexane, trimethylsilyl 2-butoxyacetate and methyl 2-hydroxyl-3-methylbutanoate fragments are found. The metabolites detected for the proposed second pathway include 1,3-dimethyl-4,6-diisopropylbenzene, 2,4-dimethylbenzenecarboxaldehyde and 2,5-dimethylbenzaldehyde. Both 2,6-di-tert-butylbenzoquinone and 1,3-dimethyl-4,6-diisopropylbenzene cannot be metabolites from the same pathway, it could be that, one of the pathways is initiated by PcpB and the other by cytochrome P450 monooxygenase. Metabolic reconstruction of BtAOA xenobiotics biodegradation pathways, pathway regulation analysis, overview); Bacillus tropicus [Aregbesola 2021]
- physiological function (efficient degradation of pentachlorophenol (PCP) and involvement of different genes and enzymes in the degradation pathway in Bacillus tropicus strain AOA-CPS1); Bacillus tropicus [Aregbesola 2022]

Localisation:
- probably not a soluble protein; Arthrobacter sp. [Schenk 1989]
- cytoplasm (enzyme is synthesized in the cytoplasm, then integrated in the inner membranes and finally translocated to the periplasm); Flavobacterium sp. [Wang 2002]
- membrane (enzyme is synthesized in the cytoplasm, then integrated in the inner membranes and finally translocated to the periplasm); Flavobacterium sp. [Wang 2002]
- periplasm (enzyme is synthesized in the cytoplasm, then integrated in the inner membranes and finally translocated to the periplasm); Flavobacterium sp. [Wang 2002]
- soluble; Sphingobium chlorophenolicum, Pseudomonas fluorescens [Nakamura 2003, Shah 2003]

Source tissue:
- isolate from contaminated site; Pseudomonas fluorescens [Shah 2003]

Variants:
- introduction of tobacco etch virus protease cleavage site into the enzyme as a glutathione-S-transferase fusion protein; Flavobacterium sp. [Wang 2001]
- targeted mutagenesis via allelic exchange, construction of isogenic mutant without PCP 4-monooxygenase activity and 2 cointegration mutants with slow activity; Flavobacterium sp. [Lange 1996]
- F223A (site-directed mutagenesis, increased activity compared to the wild-type enzyme); Sphingobium chlorophenolicum [Nakamura 2003]
- F225A (site-directed mutagenesis, increased activity compared to the wild-type enzyme); Sphingobium chlorophenolicum [Nakamura 2003]
- F85A (site-directed mutagenesis, 60% decreased activity compared to the wild-type enzyme); Sphingobium chlorophenolicum [Nakamura 2003]
- F85A (site-directed mutagenesis, determination of molecular weight and comparison to wild-type enzyme); Sphingobium chlorophenolicum [Nakamura 2004]
- F87A (site-directed mutagenesis, mutant enzyme is nearly not soluble in contrast to the wild-type, highly reduced activity compared to the wild-type enzyme); Sphingobium chlorophenolicum [Nakamura 2003]
- moe (construction of an allelic exchange mutant and a pcpD knockout mutant strains, the latter show reduced activity at high pentachlorophenol concentrations, not at low concentrations); Sphingobium chlorophenolicum [Dai 2003]
- R235A (site-directed mutagenesis, determination of molecular weight and comparison to wild-type enzyme); Sphingobium chlorophenolicum [Nakamura 2004]
- R235E (site-directed mutagenesis, determination of molecular weight and comparison to wild-type enzyme); Sphingobium chlorophenolicum [Nakamura 2004]
- R235E (site-directed mutagenesis, reduced activity compared to the wild-type enzyme); Sphingobium chlorophenolicum [Nakamura 2003]
- R235K (site-directed mutagenesis, determination of molecular weight and comparison to wild-type enzyme); Sphingobium chlorophenolicum [Nakamura 2004]
- R235K (site-directed mutagenesis, increased activity compared to the wild-type enzyme); Sphingobium chlorophenolicum [Nakamura 2003]
- R235K (site-directed mutagenesis, mutant enzyme is nearly not soluble in contrast to the wild-type, reduced activity compared to the wild-type enzyme); Sphingobium chlorophenolicum [Nakamura 2003]
- Y216A (site-directed mutagenesis, determination of molecular weight and comparison to wild-type enzyme); Sphingobium chlorophenolicum [Nakamura 2004]
- Y216A (site-directed mutagenesis, highly reduced activity compared to the wild-type enzyme); Sphingobium chlorophenolicum [Nakamura 2003]
- Y216F (site-directed mutagenesis, 60% decreased activity compared to the wild-type enzyme); Sphingobium chlorophenolicum [Nakamura 2003]
- Y397A (site-directed mutagenesis, determination of molecular weight and comparison to wild-type enzyme); Sphingobium chlorophenolicum [Nakamura 2004]
- Y397A (site-directed mutagenesis, highly reduced activity compared to the wild-type enzyme); Sphingobium chlorophenolicum [Nakamura 2003]
- Y397F (site-directed mutagenesis, 60% increased activity compared to the wild-type enzyme); Sphingobium chlorophenolicum [Nakamura 2003]
- Y397F (site-directed mutagenesis, determination of molecular weight and comparison to wild-type enzyme); Sphingobium chlorophenolicum [Nakamura 2004]

References:
[Schenk 1989] Schenk, T.; Muller, R.; Mörsberger, F.; Otto, M.K.; Lingens, F. Enzymatic dehalogenation of pentachlorophenol by extracts from Arthrobacter sp. strain ATCC 33790 (1989), J. Bacteriol., 171, 5487-5491.
[Schenk 1990] Schenk, T.; Muller, R.; Lingens, F. Mechanism of enzymatic dehalogenation of pentachlorophenol by Arthrobacter sp. strain ATCC 33790 (1990), J. Bacteriol., 172, 7272-7274.
[Xun 1991] Xun, L.; Orser, C.S. Purification and properties of pentachlorophenol hydroxylase, a flavoprotein from Flavobacterium sp. strain ATCC 39723 [published erratum appears in J Bacteriol 1992 Aug;174(15):5176] (1991), J. Bacteriol., 173, 4447-4453.
[Xun 1992] Xun, L.; Topp, E.; Orser, C.S. Diverse substrate range of a Flavobacterium pentachlorophenol hydroxylase and reaction stoichiometries (1992), J. Bacteriol., 174, 2898-2902.
[Topp 1992] Topp, E.; Xun, L.; Orser, C.S. Biodegradation of the herbicide bromoxynil (3,5-dibromo-4-hydroxybenzonitrile) by purified pentachlorophenol hydroxylase and whole cells of Flavobacterium sp. strain ATCC 39723 is accompanied by cyanogenesis (1992), Appl. Environ. Microbiol., 58, 502-506.
[Leung 1999] Leung, K.T.; Campbell, S.; Gan, Y.; White, D.C.; Lee, H.; Trevors, J.T. The role of the Sphingomonas species UG30 pentachlorophenol-4-monooxygenase in p-nitrophenol degradation (1999), FEMS Microbiol. Lett., 173, 247-253.
[Orser 1993] Orser, C.S.; Lange, C.C.; Xun, L.; Zahrt, T.C.; Schneider, B.J. Cloning, sequence analysis, and expression of the Flavobacterium pentachlorophenol-4-monooxygenase gene in Escherichia coli (1993), J. Bacteriol., 175, 411-416.
[Lange 1996] Lange, C.C.; Schneider, B.J.; Orser, C.S. Verification of the role of PCP 4-monooxygenase in chlorine elimination from pentachlorophenol by Flavobacterium sp. strain ATCC 39723 (1996), Biochem. Biophys. Res. Commun., 219, 146-149.
[Wang 2001] Wang, H.; Tiirola, M.A.; Puhakka, J.A.; Kulomaa, M.S. Production and characterization of the recombinant Sphingomonas chlorophenolica pentachlorophenol 4-monooxygenase (2001), Biochem. Biophys. Res. Commun., 289, 161-166.
[Wang 2002] Wang, H.; Marjomaki, V.; Ovod, V.; Kulomaa, M.S. Subcellular localization of pentachlorophenol 4-monooxygenase in Sphingobium chlorophenolicum ATCC 39723 (2002), Biochem. Biophys. Res. Commun., 299, 703-709.
[Thakur 2002] Thakur, I.S.; Verma, P.; Upadhayaya, K. Molecular cloning and characterization of pentachlorophenol-degrading monooxygenase genes of Pseudomonas sp. from the chemostat (2002), Biochem. Biophys. Res. Commun., 290, 770-774.
[Nakamura 2004] Nakamura, T.; Motoyama, T.; Hirono, S.; Yamaguchi, I. Identification, characterization, and site-directed mutagenesis of recombinant pentachlorophenol 4-monooxygenase (2004), Biochim. Biophys. Acta, 1700, 151-159.
[Nakamura 2003] Nakamura, T.; Motoyama, T.; Hirokawa, T.; Hirono, S.; Yamaguchi, I. Computer-aided modeling of pentachlorophenol 4-monooxygenase and site-directed mutagenesis of its active site (2003), Chem. Pharm. Bull., 51, 1293-1298.
[Shah 2003] Shah, S.; Thakur, I.S. Enzymatic dehalogenation of pentachlorophenol by Pseudomonas fluorescens of the microbial community from tannery effluent (2003), Curr. Microbiol., 47, 65-70.
[Dai 2003] Dai, M.; Rogers, J.B.; Warner, J.R.; Copley, S.D. A previously unrecognized step in pentachlorophenol degradation in Sphingobium chlorophenolicum is catalyzed by tetrachlorobenzoquinone reductase (PcpD) (2003), J. Bacteriol., 185, 302-310.
[Crawford 2006] Crawford, R.L.; Jung, C.M.; Strap, J.L. The recent evolution of pentachlorophenol (PCP)-4-monooxygenase (PcpB) and associated pathways for bacterial degradation of PCP (2006), Biodegradation, 18, 525-539.
[Su 2008] Su, Y.; Chen, L.; Bandy, B.; Yang, J. The Catalytic Product of Pentachlorophenol 4-Monooxygenase is Tetra-chlorohydroquinone rather than Tetrachlorobenzoquinone (2008), Open Microbiol. J., 2, 100-106.
[Hlouchova 2012] Hlouchova, K.; Rudolph, J.; Pietari, J.M.; Behlen, L.S.; Copley, S.D. Pentachlorophenol hydroxylase, a poorly functioning enzyme required for degradation of pentachlorophenol by Sphingobium chlorophenolicum (2012), Biochemistry, 51, 3848-3860.
[Rudolph 2014] Rudolph, J.; Erbse, A.H.; Behlen, L.S.; Copley, S.D. A radical intermediate in the conversion of pentachlorophenol to tetrachlorohydroquinone by Sphingobium chlorophenolicum (2014), Biochemistry, 53, 6539-6549 .
[Joshi 2015] Joshi, V.; Prewitt, M.; Ma, D.; Borazjani, H. Enhanced remediation of pentachlorophenol (PCP)-contaminated groundwater by bioaugmentation with known PCP-degrading bacteria (2015), Bioremediat. J., 19, 160-170 .
[Aregbesola 2022] Aregbesola, O.A.; Kumar, A.; Mokoena, M.P.; Olaniran, A.O. Classic pentachlorophenol hydroxylating phenylalanine 4-monooxygenase from indigenous Bacillus tropicus strain AOA-CPS1 cloning, overexpression, purification, characterization and structural homology modelling (2022), Appl. Biochem. Biotechnol., 194, 635-658 .
[Aregbesola 2021] Aregbesola, O.A.; Kumar, A.; Mokoena, M.P.; Olaniran, A.O. Whole-genome sequencing, genome mining, metabolic reconstruction and evolution of pentachlorophenol and other xenobiotic degradation pathways in Bacillus tropicus strain AOA-CPS1 (2021), Funct. Integr. Genomics, 21, 171-193 .